MNXR117480: RXN-12304.c

Reaction: H(+) (MNXM1) + ADP (MNXM40333) + (2E,6E)-farnesyl phosphate (MNXM4974) = ATP (MNXM3) + (2E,6E)-farnesol (MNXM727075)
Mass and charge balanced.
Compounds:
- H(+) (MNXM1; mnx:PROTON), H, charge 1, SMILES [H+]
- ADP (MNXM40333; chebi:456216), C10H12N5O10P2, charge -3, SMILES NC1=NC=NC2=C1N=CN2[C@@H]1O[C@H](COP(=O)([O-])OP(=O)([O-])[O-])[C@@H](O)[C@H]1O
- (2E,6E)-farnesyl phosphate (MNXM4974; chebi:88226), C15H25O4P, charge -2, SMILES CC(C)=CCC/C(C)=C/CC/C(C)=C/COP(=O)([O-])[O-]
- ATP (MNXM3; chebi:30616), C10H12N5O13P3, charge -4, SMILES NC1=NC=NC2=C1N=CN2[C@@H]1O[C@H](COP(=O)([O-])OP(=O)([O-])OP(=O)([O-])[O-])[C@@H](O)[C@H]1O
- (2E,6E)-farnesol (MNXM727075; chebi:16619), C15H26O, charge 0, SMILES CC(C)=CCC/C(C)=C/CC/C(C)=C/CO
EC numbers: 2.7.1.-; 2.7.1.216 (farnesol kinase)

The same reaction in each source database:
- MetaCyc RXN-12304: ATP + (2E,6E)-farnesol => ADP + (2E,6E)-farnesyl phosphate + H+
- Rhea 61656: (2E,6E)-farnesol + ATP = (2E,6E)-farnesyl phosphate + ADP + H(+)
- ModelSEED rxn22765 (RXN-12304.c): ATP + 2-trans,6-trans-Farnesol = ADP + H+ + trans,trans-Farnesyl phosphate
